ETNK1, ethanolamine kinase 1 (Homo sapiens)
===========================================

Lipid-related gene in the LIPID MAPS Proteome Database (LMP002722). Gene ID 55500. UniProt Q9HBU6.

Synonyms: EKI; EKI 1; EKI1; Nbla10396
Map Location: 12p12.1
EC Number: 2.7.1.82
Summary: This gene encodes an ethanolamine kinase, which functions in the first committed step of the phosphatidylethanolamine synthesis pathway. This cytosolic enzyme is specific for ethanolamine and exhibits negligible kinase activity on choline. Alternative splicing results in multiple transcript variants encoding distinct isoforms. [provided by RefSeq, Jul 2008]
Catalytic Activity: ATP + ethanolamine = ADP + O- phosphoethanolamine.
Function: Highly specific for ethanolamine phosphorylation. May be a rate-controlling step in phosphatidylethanolamine biosynthesis.
Pathway: Phospholipid metabolism; phosphatidylethanolamine biosynthesis; phosphatidylethanolamine from ethanolamine: step 1/3.
Similarity: Belongs to the choline/ethanolamine kinase family.
Subcellular Location: Cytoplasm.
Tissue Specificity: Expressed in kidney, liver, placenta, heart, leukocyte, ovary and testis.
KEGG pathways: Glycerophospholipid metabolism
Reactome pathways: Glycerophospholipid biosynthesis; Synthesis of PE
GO function: ATP binding (IEA); ethanolamine kinase activity (IDA)
GO process: glycerophospholipid biosynthetic process (TAS); phosphatidylethanolamine biosynthetic process (IDA); phospholipid metabolic process (TAS); small molecule metabolic process (TAS)
GO component: cytosol (TAS); membrane (IDA)
Domains: Protein kinase-like domain